CellML model, repository aram148/annotations: Optimal velocity and safety of discontinuous conduction through the heterogeneous Purkinje-ventricular junction

Publication: PMID 19186122

This CellML version of the model has been checked in both PCEnv and COR and it runs to recreate the published results. The units have been checked and they balance. We would like to thank the original model author Oleg Aslanidi for his help in the final stages of model curation.
ABSTRACT: Experimental evidence suggests that regional differences in action potential (AP) morphology can provide a substrate for initiation and maintenance of reentrant arrhythmias in the right atrium (RA), but the relationships between the complex electrophysiological and anatomical organization of the RA and the genesis of reentry are unclear. In this study, a biophysically detailed three-dimensional computer model of the right atrial tissue was constructed to study the role of tissue heterogeneity and anisotropy in arrhythmogenesis. The model of Lindblad et al. for a rabbit atrial cell was modified to incorporate experimental data on regional differences in several ionic currents (primarily, I(Na), I(CaL), I(K1), I(to), and I(sus)) between the crista terminalis and pectinate muscle cells. The modified model was validated by its ability to reproduce the AP properties measured experimentally. The anatomical model of the rabbit RA (including tissue geometry and fiber orientation) was based on a recent histological reconstruction. Simulations with the resultant electrophysiologically and anatomically detailed three-dimensional model show that complex organization of the RA tissue causes breakdown of regular AP conduction patterns at high pacing rates (>11.75 Hz): as the AP in the crista terminalis cells is longer, and electrotonic coupling transverse to fibers of the crista terminalis is weak, high-frequency pacing at the border between the crista terminalis and pectinate muscles results in a unidirectional conduction block toward the crista terminalis and generation of reentry. Contributions of the tissue heterogeneity and anisotropy to reentry initiation mechanisms are quantified by measuring action potential duration (APD) gradients at the border between the crista terminalis and pectinate muscles: the APD gradients are high in areas where both heterogeneity and anisotropy are high, such that intrinsic APD differences are not diminished by electrotonic interactions. Thus, our detailed computer model reconstructs complex electrical activity in the RA, and provides new insights into the mechanisms of transition from focal atrial tachycardia into reentry.
The original paper reference is cited below:
Mechanisms of transition from normal to reentrant electrical activity in a model of rabbit atrial tissue: interaction of tissue heterogeneity and anisotropy, Oleg V. Aslanidi, Mark R. Boyett, Halina Dobrzynski, and Henggui Zhang, 2009, Biophysical Journal , 96, 798-817. PubMed ID: 19186122

Component environment
  values: CT = 1, PM = 0
Component membrane
  values: V = -80 millivolt, R = 8314 millijoule per mole kelvin, T = 308 kelvin, F = 96487 coulomb per mole, Cm = 5e-05 nanoF, stim_start = 0.01 second, stim_end = 100 second, stim_period = 0.5 second, stim_duration = 0.0002 second, stim_amplitude = -20 picoA
  i_Stim = {stim_amplitude if time >= stim_start and time <= stim_end and time - stim_start - floor((time - stim_start) / stim_period) * stim_period <= stim_duration; otherwise 0}
  d(V)/dtime = (-1) / Cm * (i_Kr + i_Ks + i_Na + i_Ca_L + i_Ca_T + i_to + i_sus + i_K1 + i_B_Na + i_B_Ca + i_p + i_CaP + i_NaCa + i_Stim)
Component sodium_current
  values: P_Na = 1.4e-06 nanolitre per second
  E_Na = R * T / F * ln(Na_c / Na_i)
  i_Na = P_Na * m^3 * (0.635 * h1 + 0.365 * h2) * Na_c * V * F^2 / (R * T) * (exp((V - E_Na) * F / (R * T)) - 1) / (exp(V * F / (R * T)) - 1)
Component sodium_current_m_gate
  values: m = 0.01309
  E0_m = V + 44.4
  alpha_m = (-460) * E0_m / (exp(E0_m / (-12.673)) - 1)
  beta_m = 18400 * exp(E0_m / (-12.673))
  d(m)/dtime = alpha_m * (1 - m) - beta_m * m
Component sodium_current_h1_gate
  values: h1 = 0.706
  alpha_h = 44.9 * exp((V + 66.9) / (-5.57))
  beta_h = 1491 / (1 + 323.3 * exp((V + 94.6) / (-12.9)))
  h_infinity = alpha_h / (alpha_h + beta_h)
  tau_h1 = 0.03 / (1 + exp((V + 40) / 6)) + 0.00015
  d(h1)/dtime = (h_infinity - h1) / tau_h1
Component sodium_current_h2_gate
  values: h2 = 0.61493
  tau_h2 = 0.12 / (1 + exp((V + 60) / 2)) + 0.00045
  d(h2)/dtime = (h_infinity - h2) / tau_h2
Component L_type_Ca_channel
  values: g_Ca_L = 0.004 nanoS, E_Ca_app = 50 millivolt
  d_prime = 1 / (1 + exp((V - 23) / (-12)))
  i_Ca_L = {1.8 * g_Ca_L * (d_L * f_L + d_prime) * (V - E_Ca_app) if CT = 1 and PM = 0; 2.1 * g_Ca_L * (d_L * f_L + d_prime) * (V - E_Ca_app) if CT = 0 and PM = 1; otherwise g_Ca_L * (d_L * f_L + d_prime) * (V - E_Ca_app)}
Component L_type_Ca_channel_d_L_gate
  values: d_L = 3e-05
  E0_alpha_d_L = V + 45
  E0_beta_d_L = V + 5
  E10 = V + 10
  alpha_d_L = (-16.72) * E0_alpha_d_L / (exp(E0_alpha_d_L / (-2.5)) - 1) + (-50) * E10 / (exp(E10 / (-4.808)) - 1)
  beta_d_L = 4.48 * E0_beta_d_L / (exp(E0_beta_d_L / 2.5) - 1)
  d_L_infinity = 1 / (1 + exp((E10 + 0.95) / (-6.6)))
  tau_d_L = 1 / (alpha_d_L + beta_d_L)
  d(d_L)/dtime = (d_L_infinity - d_L) / tau_d_L
Component L_type_Ca_channel_f_L_gate
  values: f_L = 0.99981
  E0_f_L = V + 18
  alpha_f_L = 8.49 * E0_f_L / (exp(E0_f_L / 4) - 1)
  beta_f_L = 67.922 / (1 + exp(E0_f_L / (-4)))
  f_L_infinity = alpha_f_L / (alpha_f_L + beta_f_L)
  tau_f_L = 1 / (alpha_f_L + beta_f_L)
  d(f_L)/dtime = (f_L_infinity - f_L) / tau_f_L
Component T_type_Ca_channel
  values: g_Ca_T = 0.006 nanoS, E_Ca_T = 38 millivolt
  i_Ca_T = g_Ca_T * d_T * f_T * (V - E_Ca_T)
Component T_type_Ca_channel_d_T_gate
  values: d_T = 0.00046
  E0_d_T = V + 23.3
  alpha_d_T = 674.173 * exp(E0_d_T / 30)
  beta_d_T = 674.173 * exp(E0_d_T / (-30))
  d_T_infinity = 1 / (1 + exp((E0_d_T - 0.3) / (-6.1)))
  tau_d_T = 1 / (alpha_d_T + beta_d_T)
  d(d_T)/dtime = (d_T_infinity - d_T) / tau_d_T
Component T_type_Ca_channel_f_T_gate
  values: f_T = 0.30752
  E0_f_T = V + 75
  alpha_f_T = 9.637 * exp(E0_f_T / (-83.3))
  beta_f_T = 9.637 * exp(E0_f_T / 15.38)
  f_T_infinity = alpha_f_T / (alpha_f_T + beta_f_T)
  tau_f_T = 1 / (alpha_f_T + beta_f_T)
  d(f_T)/dtime = (f_T_infinity - f_T) / tau_f_T
Component Ca_independent_transient_outward_K_current
  values: g_to = 0.050002 nanoS
  E_K = R * T / F * ln(K_c / K_i)
  i_to = {0.2 * g_to * r * (0.59 * s1^3 + 0.41 * s2^3) * (0.6 * s3^6 + 0.4) * (V - E_K) if CT = 1 and PM = 0; 0.35 * g_to * r * (0.59 * s1^3 + 0.41 * s2^3) * (0.6 * s3^6 + 0.4) * (V - E_K) if CT = 0 and PM = 1; otherwise g_to * r * (0.59 * s1^3 + 0.41 * s2^3) * (0.6 * s3^6 + 0.4) * (V - E_K)}
  i_sus = {0.0014 * (V + 70) if CT = 1 and PM = 0; 0.0024 * (V + 70) if CT = 0 and PM = 1; otherwise 0.001 * (V + 70)}
Component Ca_independent_transient_outward_K_current_r_gate
  values: r = 6e-05
  alpha_r = 386.6 * exp(V / 12)
  beta_r = 8.011 * exp(V / (-7.2))
  r_infinity = 1 / (1 + exp((V + 15) / (-5.633)))
  tau_r = 1 / (alpha_r + beta_r) + 0.0004
  d(r)/dtime = (r_infinity - r) / tau_r
Component Ca_independent_transient_outward_K_current_s1_gate
  values: s1 = 0.5753
  s1_infinity = 1 / (1 + exp((V + 28.29) / 7.06))
  tau_s1 = 0.5466 / (1 + exp((V + 32.8) / 0.1)) + 0.0204
  d(s1)/dtime = (s1_infinity - s1) / tau_s1
Component Ca_independent_transient_outward_K_current_s2_gate
  values: s2 = 0.39871
  s2_infinity = 1 / (1 + exp((V + 28.29) / 7.06))
  tau_s2 = 5.75 / (1 + exp((V + 32.8) / 0.1)) + 0.45 / (1 + exp((V - 13.54) / (-13.97)))
  d(s2)/dtime = (s2_infinity - s2) / tau_s2
Component Ca_independent_transient_outward_K_current_s3_gate
  values: s3 = 0.57363
  s3_infinity = (1 / (1 + exp((V + 50.67) / 27.38)) + 0.666) / 1.666
  tau_s3 = 7.5 / (1 + exp((V + 23) / 0.5)) + 0.5
  d(s3)/dtime = (s3_infinity - s3) / tau_s3
Component delayed_rectifier_K_current
  values: g_Ks = 0.0025 nanoS, g_Kr = 0.0035 nanoS
  i_Ks = g_Ks * z * (V - E_K)
  i_Kr = g_Kr * p_a * p_i * (V - E_K)
Component delayed_rectifier_K_current_z_gate
  values: z = 0.02032
  alpha_z = 1.66 * exp(V / 69.452)
  beta_z = 0.3 * exp(V / (-21.826))
  z_infinity = 1 / (1 + exp((V - 0.9) / (-13.8)))
  tau_z = 1 / (alpha_z + beta_z) + 0.06
  d(z)/dtime = (z_infinity - z) / tau_z
Component delayed_rectifier_K_current_pa_gate
  values: p_a = 0.00016
  alpha_p_a = 9 * exp(V / 25.371)
  beta_p_a = 1.3 * exp(V / (-13.026))
  p_a_infinity = 1 / (1 + exp((V + 5.1) / (-7.4)))
  tau_p_a = 1 / (alpha_p_a + beta_p_a)
  d(p_a)/dtime = (p_a_infinity - p_a) / tau_p_a
Component delayed_rectifier_K_current_pi_gate
  values: p_i = 0.76898
  alpha_p_i = 100 * exp(V / (-54.645))
  beta_p_i = 656 * exp(V / 106.157)
  p_i_infinity = 1 / (1 + exp((V + 47.3921) / 18.6603))
  tau_p_i = 1 / (alpha_p_i + beta_p_i)
  d(p_i)/dtime = (p_i_infinity - p_i) / tau_p_i
Component inward_rectifier
  values: g_K1 = 0.00508 nanoS, KmK1 = 0.59 millimolar, steepK1 = 1.393, shiftK1 = -3.6 millivolt
  i_K1 = {2 * g_K1 * (V - E_K) * (K_c / (K_c + KmK1))^3 * 1 / (1 + exp(steepK1 * F * (V - E_K - shiftK1) / (R * T))) if CT = 1 and PM = 0; 2.5 * g_K1 * (V - E_K) * (K_c / (K_c + KmK1))^3 * 1 / (1 + exp(steepK1 * F * (V - E_K - shiftK1) / (R * T))) if CT = 0 and PM = 1; otherwise g_K1 * (V - E_K) * (K_c / (K_c + KmK1))^3 * 1 / (1 + exp(steepK1 * F * (V - E_K - shiftK1) / (R * T)))}
Component background_currents
  values: g_B_Na = 6.4e-05 nanoS, g_B_Ca = 3.1e-05 nanoS
  E_Ca = R * T / (2 * F) * ln(Ca_c / Ca_i)
  i_B_Na = {2e-05 * (V - E_Na) if CT = 1 and PM = 0; 3e-05 * (V - E_Na) if CT = 0 and PM = 1; otherwise g_B_Na * (V - E_Na)}
  i_B_Ca = {2e-05 * (V - E_Ca) if CT = 1 and PM = 0; 3e-05 * (V - E_Ca) if CT = 0 and PM = 1; otherwise g_B_Ca * (V - E_Ca)}
Component sodium_potassium_pump
  values: k_NaK_K = 1 millimolar, k_NaK_Na = 11 millimolar, i_NaK_max = 0.06441 picoA
  i_p = i_NaK_max * K_c / (K_c + k_NaK_K) * Na_i^1.5 / (Na_i^1.5 + k_NaK_Na^1.5) * 1.6 / (1.5 + exp((V + 60) / (-40)))
Component sarcolemmal_calcium_pump_current
  values: i_CaP_max = 0.009509 picoA, k_CaP = 0.0002 millimolar
  i_CaP = i_CaP_max * Ca_i / (Ca_i + k_CaP)
Component Na_Ca_ion_exchanger_current
  values: k_NaCa = 2e-05 picoA per millimolar 4, d_NaCa = 0.0003 per millimolar 4, gamma = 0.45
  i_NaCa = k_NaCa * (Na_i^3 * Ca_c * exp(gamma * F * V / (R * T)) - Na_c^3 * Ca_i * exp((gamma - 1) * V * F / (R * T))) / (1 + d_NaCa * (Na_c^3 * Ca_i + Na_i^3 * Ca_c))
Component intracellular_ion_concentrations
  values: Na_i = 8.4 millimolar, Ca_i = 7.1e-05 millimolar, K_i = 100 millimolar, Vol_i = 1.26e-05 nanolitre, Vol_Ca = 5.884e-06 nanolitre
  d(Na_i)/dtime = (-(i_Na + i_B_Na + 3 * i_p + 3 * i_NaCa)) / (Vol_i * F)
  d(K_i)/dtime = (-(i_to + i_sus + i_K1 + i_Kr + i_Ks - 2 * i_p)) / (Vol_i * F)
  d(Ca_i)/dtime = (-(i_Ca_L + i_Ca_T + i_B_Ca + i_CaP - 2 * i_NaCa + i_up - i_rel)) / (2 * Vol_Ca * F) - (0.08 * dOTCdt + 0.16 * dOTMgCdt + 0.045 * dOCdt)
Component intracellular_Ca_buffering
  values: O_C = 0.029108, O_TC = 0.014071, O_TMgC = 0.214036, O_TMgMg = 0.693565, Mg_i = 2.5 millimolar
  dOCdt = 200000 * Ca_i * (1 - O_C) - 476 * O_C
  d(O_C)/dtime = dOCdt
  dOTCdt = 78400 * Ca_i * (1 - O_TC) - 392 * O_TC
  d(O_TC)/dtime = dOTCdt
  dOTMgCdt = 200000 * Ca_i * (1 - O_TMgC - O_TMgMg) - 6.6 * O_TMgC
  d(O_TMgC)/dtime = dOTMgCdt
  d(O_TMgMg)/dtime = 2000 * Mg_i * (1 - O_TMgC - O_TMgMg) - 666 * O_TMgMg
Component cleft_space_ion_concentrations
  values: Na_c = 140 millimolar, Ca_c = 2.5 millimolar, K_c = 5 millimolar, Vol_c = 2.5e-06 nanolitre
  d(K_c)/dtime = (i_to + i_sus + i_K1 + i_Kr + i_Ks - 2 * i_p) / (Vol_c * F)
Component Ca_handling_by_the_SR
  values: I_up_max = 2.8 picoA, k_cyca = 0.0003 millimolar, k_srca = 0.5 millimolar, k_xcs = 0.4, alpha_rel = 200 picoA per millimolar, Ca_rel = 0.726776 millimolar, Ca_up = 0.730866 millimolar, Vol_up = 3.969e-07 nanolitre, Vol_rel = 4.4e-08 nanolitre, O_Calse = 0.465921, F1 = 0.288039, F2 = 0.002262, F3 = 0.612697, tau_tr = 0.01 second, k_rel = 0.0003 millimolar, k_F3 = 0.815 per second
  d(O_Calse)/dtime = 480 * Ca_rel * (1 - O_Calse) - 400 * O_Calse
  d(Ca_rel)/dtime = (i_tr - i_rel) / (2 * Vol_rel * F) - 31 * d(O_Calse)/dtime
  d(Ca_up)/dtime = (i_up - i_tr) / (2 * Vol_up * F)
  d(F1)/dtime = k_F3 * F3 - r_act * F1
  d(F2)/dtime = r_act * F1 - r_inact * F2
  d(F3)/dtime = F2 * r_inact - k_F3 * F3
  r_act = 240 * exp(0.08 * (V - 20)) + 203.8 * (Ca_i / (Ca_i + k_rel))^4
  r_inact = 33.96 + 339.6 * (Ca_i / (Ca_i + k_rel))^4
  i_up = I_up_max * (Ca_i / k_cyca - k_xcs^2 * Ca_up / k_srca) / ((Ca_i + k_cyca) / k_cyca + k_xcs * (Ca_up + k_srca) / k_srca)
  i_tr = (Ca_up - Ca_rel) * 2 * F * Vol_rel / tau_tr
  i_rel = alpha_rel * (F2 / (F2 + 0.25))^2 * (Ca_rel - Ca_i)